YOR142W-B (SGD:S000007352)
Organism: Saccharomyces cerevisiae S288C
Type: Gene Ontology causal activity model

Annotated activities:
- YOR142W-B has DNA-directed DNA polymerase activity [PMID 9582191]
- YOR142W-B has RNA binding [PMID 9582191]
- YOR142W-B has RNA nuclease activity [PMID 9582191]
- YOR142W-B has RNA-directed DNA polymerase activity [PMID 9582191]
- YOR142W-B acts in retrotransposition [PMID 9582191]
- YOR142W-B has peptidase activity [PMID 9582191]
- YOR142W-B has zinc ion binding [PMID 30358795]
Other statements:
- YOR142W-B (located in nucleus) [PMID 9448009]
- YOR142W-B (located in retrotransposon nucleocapsid) [PMID 9582191]